# Module M30: regulation of transcription, DNA-templated

Organism: Bacillus subtilis subsp. subtilis str. 168
Source: Abasy Atlas
Method: natural decomposition of the regulatory network into locally independent modules

Genes:
- slrA: transcriptional regulator SlrA
- ywcC: HTH-type transcriptional regulator YwcC

Enriched processes: regulation of transcription, DNA-templated (GO:0006355, q = 2.5e-02)
